Phosphatidylglycerol didodecanoyl (cpd15535) in ModelSEED biochemistry

formula C30H58O10P, charge -1, mass 609.0

Synonyms: Phosphatidylglycerol (didodecanoyl, n-C12:0)

BiGG pg120

Formed in:
- ATP + ddca + 2-Acyl-sn-glycero-3-phosphoglycerol dodecanoyl <=> PPi + AMP + Phosphatidylglycerol didodecanoyl (rxn07960, EC 2.3.1.40)
- H2O + cardiolipin tetradodecanoyl <=> 1,2-didodecanoyl-sn-glycerol 3-phosphate + Phosphatidylglycerol didodecanoyl (rxn08219)
- H2O [inside] + ATP [inside] + Phosphatidylglycerol didodecanoyl [inside] => ADP [inside] + Phosphate [inside] + H+ [inside] + Phosphatidylglycerol didodecanoyl [outside] (rxn09085)
- H2O + Phosphatidylglycerophosphate didodecanoyl <=> Phosphate + H+ + Phosphatidylglycerol didodecanoyl (rxn09101, EC 3.1.3.27)
Consumed in:
- 2 Phosphatidylglycerol didodecanoyl <=> Glycerol + cardiolipin tetradodecanoyl (rxn08226)
- 2-Acyl-sn-glycero-3-phosphoethanolamine dodecanoyl + Phosphatidylglycerol didodecanoyl <=> Glycerophosphoethanolamine + acyl phosphatidylglycerol dodecanoyl (rxn08824)
- 2-Acyl-sn-glycero-3-phosphoglycerol dodecanoyl + Phosphatidylglycerol didodecanoyl <=> Glycerophosphoglycerol + acyl phosphatidylglycerol dodecanoyl (rxn08831)
- H2O + Phosphatidylglycerol didodecanoyl <=> H+ + ddca + 2-Acyl-sn-glycero-3-phosphoglycerol dodecanoyl (rxn09137, EC 3.1.1.32)
- H2O + Phosphatidylglycerol didodecanoyl <=> H+ + ddca + 1-Acyl-sn-glycero-3-phosphoglycerol dodecanoyl (rxn09158, EC 3.1.1.4)